ASAP1-IT1 (Homo sapiens): relations recorded in Comparative Toxicogenomics Database
Gene-to-gene relations here were derived automatically, often by joining two papers through a shared chemical. They need not mean that one gene acts on the other.

ASAP1-IT1 has its expression controlled by NOG [PMID 27188386].
ASAP1-IT1 is affected by CGP 52608 [PMID 28238834]; Lactic Acid [PMID 30851411]; Zinc deficiency [PMID 22171008]; beta-naphthoflavone [PMID 32858204]; cadmium dichloride [PMID 26472689]; copper(II) sulfate [PMID 19549813]; cyclosporin A [PMID 20106945]; dorsomorphin [PMID 27188386]; silicon dioxide [PMID 25895662]; sodium arsenite [PMID 25493608, 29301061]; trichostatin A [PMID 26272509, 27188386]; valproic acid [PMID 26272509]; vorinostat [PMID 27188386].
ASAP1-IT1 is in a complex with RORA.